# 4'-Demethylepipodophyllotoxin
KEGG compound C21185
Also called: (-)-4'-Demethylepipodophyllotoxin; (5R,5aR,8aR,9S)-9-Hydroxy-5-(4-hydroxy-3,5-dimethoxyphenyl)-5,8,8a,9-tetrahydrofuro[3',4':6,7]naphtho[2,3-d][1,3]dioxol-6(5aH)-one

Properties
- Formula: C21H20O8
- Exact mass: 400.1158
- Mol weight: 400.38

Reactions
- 4'-Demethyldeoxypodophyllotoxin + [Reduced NADPH---hemoprotein reductase] + Oxygen <=> 4'-Demethylepipodophyllotoxin + [Oxidized NADPH---hemoprotein reductase] + H2O (R11212, EC 1.14.14.132)

Cross-references
- CAS: 6559-91-7
- PubChem: 315431308
- PDB-CCD: 89O[PDBj]
